Pathway figure: De novo transcriptome sequencing of Isaria cateniannulata and comparative analysis of gene expression in response to heat and cold stresses
Paper: De novo transcriptome sequencing of Isaria cateniannulata and comparative analysis of gene expression in response to heat and cold stresses. Dingfeng Wang, et al. PLoS One. 2017;12(10):e0186040. PMC5638334, F10
Candidate Homo sapiens genes, from OCR of the figure and alias matching: VPS45, CCV, CHMP3, RHOA, ARF6, STAM

Caption: A. DEGs involved in clathrin-dependent endocytosis (CDE); B. DEGs involved in clathrin-independent endocytosis (CIE). Columns in each heatmap from left to right represented the value of FPKM: HT, NT and LT. And each row represents a gene. Expression differences are shown in different colors. Red means high expression and blue means low expression.
